SLC25A22: innate immunity interactions
Curated in InnateDB. Organism: Homo sapiens.

- RNF2 (RING1B) physically associates with SLC25A22 (physical association). anti bait coimmunoprecipitation, epithelial cell, prostate gland, PMID 24457600